MNXR197548: 6-pyruvoyltetrahydropterin synthase

Reaction: 7,8-dihydroneopterin 3'-triphosphate (MNXM1369355) = H(+) (MNXM1) + triphosphate (MNXM332) + 6-pyruvoyl-5,6,7,8-tetrahydropterin (MNXM722720)
Mass and charge balanced.
Compounds:
- 7,8-dihydroneopterin 3'-triphosphate (MNXM1369355; chebi:58462), C9H12N5O13P3, charge -4, SMILES NC1=NC2=C(N=C([C@H](O)[C@H](O)COP(=O)([O-])OP(=O)([O-])OP(=O)([O-])[O-])CN2)C(=O)N1
- H(+) (MNXM1; mnx:PROTON), H, charge 1, SMILES [H+]
- triphosphate (MNXM332; chebi:18036), O10P3, charge -5, SMILES O=P([O-])([O-])OP(=O)([O-])OP(=O)([O-])[O-]
- 6-pyruvoyl-5,6,7,8-tetrahydropterin (MNXM722720; chebi:136564), C9H11N5O3, charge 0, SMILES CC(=O)C(=O)[C@H]1CNC2=C(N1)C(=O)NC(N)=N2
EC numbers: 4.2.3.12 (6-pyruvoyltetrahydropterin synthase)

The same reaction in each source database:
- BiGG PTHPS (6-pyruvoyltetrahydropterin synthase): Inorganic triphosphate + 6-Pyruvoyl-5,6,7,8-tetrahydropterin = 2-Amino-4-hydroxy-6-(erythro-1,2,3-trihydroxypropyl)dihydropteridine triphosphate
- BiGG PTHPS_1 (6-pyruvoyltetrahydropterin synthase): H+ + Inorganic triphosphate + 6-Pyruvoyl-5,6,7,8-tetrahydropterin = 2-Amino-4-hydroxy-6-(erythro-1,2,3-trihydroxypropyl)dihydropteridine triphosphate
- BiGG PTHPSn (6-pyruvoyltetrahydropterin synthase, nuclear): 6-Pyruvoyl-5,6,7,8-tetrahydropterin + Inorganic triphosphate = 2-Amino-4-hydroxy-6-(erythro-1,2,3-trihydroxypropyl)dihydropteridine triphosphate
- KEGG R04286 (2-amino-4-hydroxy-6-(erythro-1,2,3-trihydroxypropyl) dihydropteridine triphosphate lyase): 7,8-Dihydroneopterin 3'-triphosphate <=> 6-Pyruvoyltetrahydropterin + Triphosphate
- MetaCyc 4.2.3.12-RXN: 7,8-dihydroneopterin 3'-triphosphate => (6R)-6-pyruvoyl-5,6,7,8-tetrahydropterin + triphosphate
- Rhea 22048: 7,8-dihydroneopterin 3'-triphosphate = 6-pyruvoyl-5,6,7,8-tetrahydropterin + triphosphate + H(+)
- SABIO-RK 9435: 7,8-Dihydroneopterin 3'-triphosphate = Triphosphate + 6-Pyruvoyltetrahydropterin
- VMH PTHPS: 7,8-dihydroneopterin 3-triphosphate(4-) => triphosphate(5-) + 6-pyruvoyl-5,6,7,8-tetrahydropterin
- VMH PTHPSn: 7,8-dihydroneopterin 3-triphosphate(4-) => triphosphate(5-) + 6-pyruvoyl-5,6,7,8-tetrahydropterin
